A Calcium-based Phantom Bursting Model for Pancreatic Islets (CellML model, repository biosimulations/biosimulations-physiome)

Publication: PMID 15294427

This model is has consistent units and has been verified as valid CellML by ValidateCellML. It is currently unsuitably constrained and can not be solved.
Pancreatic beta-cells are located in clusters within the pancreas called the islets of Langerhans. Beta-cells secrete the hormone insulin in response to elevated blood glucose levels, and in doing so, they play an essential role in glucose homeostasis. When beta-cells fail to function properly, this can lead to pathologies such as type II diabetes.
Insulin secretion is oscillatory, and it is in-phase with oscillations in the free cytosolic calcium concentration ([Ca2+]i), and theses Ca2+ oscillations reflect a bursting pattern in the beta-cell electrical activity. Electrical bursting consists of periodic active phases of cell firing (excitation) followed by silent phases of hyperpolarisation (rest). These oscillations can be divided into three categories:
Fast bursting, which has a period between 2 and 5 seconds and which often occurs in single cells and in islets where acetylcholine is present;
Medium bursting, which has a period of 10 to 60 seconds and which occurs in islets where there is a stimulatory glucose concentration; and
Slow bursting, which has a period of 2 to 4 minutes and which occurs in single cells and in islets.
The first mathematical models of beta-cells were developed to describe medium bursting, and the first models to address the variability in beta-cell oscillations were developed by Chay in 1995 and 1997 (see Extracellular and Intracellular Calcium Effects on Pancreatic Beta Cells, Chay, 1997 for more details). In these models the main mechanism for oscillations was variation in the Ca2+ concentration in the ER, which directly or indirectly modulates one or more Ca2+-dependent channels. In the Bertram and Sherman model described here the authors analyse in detail how the ER exerts its affects using a phantom bursting model (see below).
The phantom bursting model is a general paradigm for temporal plasticity in bursting in beta-cells in which bursting is driven by the interaction of two slow variables with disparate time constants (see The Phantom Burster Model for Pancreatic Beta-Cells, 2000 for more details). There are three potential slow variables which could drive the phantom bursting in vivo:
cytosolic Ca2+ concentration;
ER Ca2+ concentration;
and the ADP to ATP ratio.
The model has been described here in CellML (the raw CellML description of the Bertram and Sherman 2004 model can be downloaded in various formats as described in ).
The complete original paper reference is cited below:
A Calcium-based Phantom Bursting Model for Pancreatic Islets, Richard Bertram and Arthur Sherman, 2004, Bulletin of Mathematical Biology , 66, 1313-1344. (Full text (HTML) and PDF versions of the article are available to subscribers on the Bulletin of Mathematical Biology website.) PubMed ID: 15294427

Component membrane
  values: Cm = 5300 femtoF
  d(V)/dtime = (-(i_Ca + i_K + i_K_Ca + i_K_ATP)) / Cm
Component calcium_current
  values: g_Ca = 1200 picoS, V_Ca = 25 millivolt
  i_Ca = g_Ca * m_infinity * (V - V_Ca)
Component calcium_current_m_gate
  values: vm = -20 millivolt, sm = 12 millivolt
  m_infinity = (1 + exp((vm - V) / sm))^(-1)
Component delayed_rectifier_potassium_current
  values: V_K = -75 millivolt, g_K = 3000 picoS
  i_K = g_K * n * (V - V_K)
Component delayed_rectifier_potassium_current_n_gate
  values: tau_n = 16 millisecond, vn = -16 millivolt, sn = 5 millivolt
  d(n)/dtime = (n_infinity - n) / tau_n
  n_infinity = (1 + exp((vn - V) / sn))^(-1)
Component calcium_dependent_potassium_current
  values: g_K_Ca = 300 picoS
  i_K_Ca = g_K_Ca * omega * (V - V_K)
Component calcium_dependent_potassium_current_omega_gate
  values: kD = 0.3 micromolar
  omega = c^5 / (c^5 + kD^5)
Component nucleotide_sensitive_potassium_current
  values: g_K_ATP = 500 picoS
  i_K_ATP = g_K_ATP * a * (V - V_K)
Component nucleotide_sensitive_potassium_current_a_gate
  values: tau_a = 300000 millisecond, sa = 0.1 micromolar, r = 0.14 micromolar
  d(a)/dtime = (a_infinity - a) / tau_a
  a_infinity = (1 + exp((r - c) / sa))^(-1)
Component cytosolic_free_calcium_concentration
  values: fcyt = 0.01
  d(c)/dtime = fcyt * (Jmem + Jer)
Component ER_calcium_concentration
  values: fer = 0.01, Vcyt_Ver = 5
  d(c_er)/dtime = (-fer) * Vcyt_Ver * Jer
Component calcium_flux_through_the_membrane
  values: alpha = 4.5e-06 micromolar per femtoA millisecond, kPMCA = 0.2 first order rate constant
  Jmem = -(alpha * i_Ca + kPMCA * c)
Component calcium_influx_into_the_ER
  values: kSERCA = 0.4 first order rate constant
  J_SERCA = kSERCA * c
Component calcium_leak_out_of_the_ER
  values: pleak = 0.0005 first order rate constant
  Jleak = pleak * (c_er - c)
Component calcium_efflux_through_the_IP3R
  values: d_act = 0.35 micromolar, d_IP3 = 0.5 micromolar, d_inact = 0.4 micromolar
  JIP3 = O_infinity * (c_er - c)
  O_infinity = (c / (d_act + c))^3 * (IP3 / (d_IP3 + IP3))^3 * (c / (d_inact + c))^3 * 1
Component net_calcium_efflux_out_of_the_ER
  Jer = Jleak + JIP3 - J_SERCA